Organism: Mus musculus
EC: 1.13.11.-, 1.13.11.58
Specific function: Non-heme iron-containing dioxygenase that catalyzes the stereo-specific peroxidation of free and esterified polyunsaturated fatty acids generating a spectrum of bioactive lipid mediators (PubMed:9305900, PubMed:10965849, PubMed:10625675, PubMed:16143298, PubMed:16112079, PubMed:15558016, PubMed:27435673). Catalyzes the peroxidation of arachidonate and linoleate into (8S)-HPETE and (9S)-HPODE respectively (PubMed:9305900, PubMed:10965849, PubMed:10625675, PubMed:16143298, PubMed:16112079, PubMed:15558016, PubMed:27435673). In addition to generate (8S)-HPETE from free arachidonic acid (AA), may produce other HETE isomers from phospholipid-esterified polyunsaturated fatty acids and minor products derived from (8S)-HPETE itself that may include leukotriene A4 and 8,15-diHPETE (PubMed:16143298, PubMed:16112079, PubMed:27435673). With free arachidonate as substrate, has no detectable 15S-lipoxygenase activity and only displays a 8S-lipoxygenase activity (PubMed:10625675, PubMed:16112079, PubMed:16143298, PubMed:15558016, PubMed:10965849, PubMed:9305900). However may have a 15S-lipoxygenase activity with (8S)-HPETE to produce (8S,15S)-diHPETE and when oxidizes directly arachidonic acid esterified to membrane-bound phospholipids to produce a phospholipid-esterified 15-HpETE (PubMed:27435673, PubMed:16112079, PubMed:16143298). May also catalyze (15S)-HPETE peroxidation to produce 8,15-diHPETE (PubMed:16112079). May play a role in keratinocyte differentiation through activation of the peroxisome proliferator activated receptor signaling pathway (PubMed:10965849).
Domains: PLAT (PF01477), Lipoxygenase (PF00305)

Associated metabolites:
Eicosatetraenoic acid

Pathways:
Arachidonic acid metabolism (map00590); hydroperoxy eicosatetraenoic acid biosynthesis; Serotonergic synapse (map04726)

Gene Ontology:
Biological process: endocannabinoid signaling pathway; positive regulation of keratinocyte differentiation; arachidonic acid metabolic process; negative regulation of cell cycle; negative regulation of growth; positive regulation of macrophage derived foam cell differentiation; lipid oxidation; positive regulation of peroxisome proliferator activated receptor signaling pathway; cannabinoid biosynthetic process; lipoxygenase pathway; hepoxilin biosynthetic process; lipoxin A4 biosynthetic process; positive regulation of chemokine production; negative regulation of cell proliferation; lipid metabolic process; phospholipid metabolic process; linoleic acid metabolic process
Cellular component: extrinsic to membrane; cytosol; plasma membrane; membrane; focal adhesion; adherens junction; cytoskeleton
Molecular function: oxidoreductase activity, acting on single donors with incorporation of molecular oxygen, incorporation of two atoms of oxygen; lipid binding; calcium ion binding; lipoxygenase activity; arachidonate 15-lipoxygenase activity; iron ion binding; linoleate 9S-lipoxygenase activity; arachidonate 8(S)-lipoxygenase activity

References:
PMID 15489334, PMID 16141072, PMID 16112079, PMID 19468303, PMID 9305900, PMID 9518531, PMID 10965849, PMID 10625675, PMID 11368335, PMID 16143298, PMID 15558016, PMID 27435673

Protein: Polyunsaturated fatty acid lipoxygenase ALOX8 (gene ALOX8, UniProt O35936, HMDBP13375); also called 15-lipoxygenase 2, Arachidonate 15-lipoxygenase B, Arachidonate 8S-lipoxygenase, Linoleate 9S-lipoxygenase ALOX8, 15-LOX-2, 15-LOX-B, 8-LOX, 8S-LOX